MNXR165902: choline monooxygenase

Reaction: 2 oxidized [2Fe-2S]-[ferredoxin] + betaine aldehyde hydrate + H2O = 2 reduced [2Fe-2S]-[ferredoxin] + O2 + choline
Not balanced or not checked.
Compounds:
- oxidized [2Fe-2S]-[ferredoxin] (MNXM1089881; rheaG:10000)
- betaine aldehyde hydrate (MNXM7131; chebi:15870), C5H14NO2, charge 1, SMILES C[N+](C)(C)CC(O)O
- H2O (WATER; mnx:WATER), H2O, charge 0, SMILES [H]O[H]
- reduced [2Fe-2S]-[ferredoxin] (MNXM1089882; rheaG:10001)
- O2 (MNXM735438; chebi:15379), O2, charge 0, SMILES O=O
- choline (MNXM90; chebi:15354), C5H14NO, charge 1, SMILES C[N+](C)(C)CCO
EC numbers: 1.14.15.7 (choline monooxygenase)

The same reaction in each source database:
- Rhea 17769: choline + 2 reduced [2Fe-2S]-[ferredoxin] + O2 + 2 H(+) = betaine aldehyde hydrate + 2 oxidized [2Fe-2S]-[ferredoxin] + H2O
